RHEA:18285: N-acyl-D-aspartate deacylase

Enzyme classification: EC 3.5.1.83, N-acyl-D-aspartate deacylase
Equation: an N-acyl-D-aspartate + H2O = D-aspartate + a carboxylate
Left side:
- an N-acyl-D-aspartate [N-acyl-D-aspartate(2−)]: CHEBI:57512; formula C5H4NO5R, charge -2; SMILES [1*]C(=O)N[C@H](CC(=O)[O-])C(=O)[O-]
- H2O [water]: CHEBI:15377; formula H2O, charge 0; SMILES O
Right side:
- D-aspartate [D-aspartate(1−)]: CHEBI:29990; formula C4H6NO4, charge -1; SMILES [NH3+][C@H](CC(=O)[O-])C(=O)[O-]
- a carboxylate [carboxylic acid anion]: CHEBI:29067; formula CO2R, charge -1; SMILES [1*]C(=O)[O-]
Reaction SMILES (left to right): [1*]C(=O)N[C@H](CC(=O)[O-])C(=O)[O-].[H]O[H]>>[NH3+][C@H](CC(=O)[O-])C(=O)[O-].[1*]C(=O)[O-]
Status: approved, chemically balanced.
Gene Ontology function: GO:0047422 N-acyl-D-aspartate deacylase activity
Cross-references: MetaCyc 3.5.1.83-RXN; KEGG R02182

Enzymes curated in Swiss-Prot (1 proteins, 1 organisms):
- Alcaligenes xylosoxydans xylosoxydans (Achromobacter xylosoxidans): N-acyl-D-aspartate deacylase (P94212)

Literature: PMID:7763985
